One subsystem of OptFlux repository model iCyn731, a genome-scale metabolic model of an organism that the file does not name: 1 reaction and 1 gene.
The model file names no subsystems; reactions are grouped by the subsystem or pathway that their identifiers have in BiGG, VMH, KEGG or MetaCyc, so a group may be only a fragment of its pathway.

- H2O + 2 NAD + UDP-glucose ⇌ 2 NADH + 3 H+ + UDPglucuronate in the cytosol. UDPglucose:NAD+ oxidoreductase (EC 1.1.1.22), encoded by Cyan7425_3290.

Subsystem: Pentose and glucuronate interconversions